Candidate Homo sapiens genes, from OCR of the figure and alias matching: FOXO6, FOXO1, INSR, FOXO3, FOXO4

Caption: Pervasive feedback regulation of insulin-like signaling. daf-2/InsR antagonizes daf-16/FoxO via the PI3K pathway (). daf-16 activates expression of three pathway components to produce negative feedback, and it represses expression of two components to produce positive feedback. daf-16 also represses its own expression, producing negative feedback, and it represses expression of skn-1/Nrf (not depicted). daf-16 represses expression of eight putative insulin-like peptide agonists of daf-2 and activates five putative antagonists, producing positive feedback in each case. daf-16 also activates six putative agonists and represses four putative antagonists, producing negative feedback. Food activates expression of agonists and represses expression of antagonists (by definition with corroboration from functional analysis; ), independent of daf-16 and insulin-like signaling. Nutrient availability also affects daf-2 expression independent of insulin-like signaling activity (not depicted). Dashed arrows reflect putative function of insulin-like peptides as agonists or antagonists of daf-2, reflecting cell-nonautonomous effects of daf-16 and nutrient availability. Inferred positive feedback is depicted in green and negative feedback in red. Numbers next to colored arrows indicate the number of genes represented by each arrow.
Paper: Pervasive Positive and Negative Feedback Regulation of Insulin-Like Signaling in Caenorhabditis elegans. Rebecca E. W. Kaplan, et al. Genetics. 2019 Jan;211(1):349-361. PMC6325697, F5
Pathway figure: Pervasive feedback regulation of insulin-like signaling
